Protoporphyrin-IX biosynthesis in Aquifex aeolicus (strain VF5)

Class: Porphyrin-containing compound metabolism

Sub-pathway: 5-aminolevulinate from L-glutamyl-tRNA(Glu)
Step 1 of 2: Glutamyl-tRNA reductase, gene hemA (aq_1279), UniProt O67314, EC 1.2.1.70
  (S)-4-amino-5-oxopentanoate + tRNA(Glu) + NADP(+) = L-glutamyl-tRNA(Glu) + NADPH + H(+) [RHEA:12344]
  Function: Catalyzes the NADPH-dependent reduction of glutamyl-tRNA(Glu) to glutamate 1-semialdehyde (GSA).
  Evidence for the pathway: by sequence model
Step 2 of 2: Glutamate-1-semialdehyde 2,1-aminomutase, gene hemL (aq_816), UniProt O66998, EC 5.4.3.8
  (S)-4-amino-5-oxopentanoate = 5-aminolevulinate [RHEA:14265]
  Cofactors: pyridoxal 5'-phosphate
  Location: Cytoplasm

Sub-pathway: coproporphyrinogen-III from 5-aminolevulinate
Step 1 of 4: Delta-aminolevulinic acid dehydratase, gene hemB (aq_2109), UniProt O67876, EC 4.2.1.24
  2 5-aminolevulinate = porphobilinogen + 2 H2O + H(+) [RHEA:24064]
  Cofactors: Zn(2+)
Step 2 of 4: Porphobilinogen deaminase, gene hemC (aq_263), UniProt O66621, EC 2.5.1.61
  4 porphobilinogen + H2O = hydroxymethylbilane + 4 NH4(+) [RHEA:13185]
  Cofactors: dipyrromethane
Step 4 of 4: Uroporphyrinogen decarboxylase, gene hemE (aq_334), UniProt O66667, EC 4.1.1.37
  uroporphyrinogen III + 4 H(+) = coproporphyrinogen III + 4 CO2 [RHEA:19865]
  Location: Cytoplasm
  Evidence for the pathway: by sequence model

Sub-pathway: protoporphyrinogen-IX from coproporphyrinogen-III (AdoMet route)
Step 1 of 1: Oxygen-independent coproporphyrinogen III oxidase, gene hemN (aq_2124), UniProt O67886, EC 1.3.98.3
  coproporphyrinogen III + 2 S-adenosyl-L-methionine = protoporphyrinogen IX + 2 5'-deoxyadenosine + 2 L-methionine + 2 CO2 [RHEA:15425]
  Cofactors: [4Fe-4S] cluster
  Location: Cytoplasm
  Function: Involved in the heme biosynthesis. Catalyzes the anaerobic oxidative decarboxylation of propionate groups of rings A and B of coproporphyrinogen III to yield the vinyl groups in protoporphyrinogen IX.
